SEMA3B: innate immunity interactions
Curated in InnateDB. Organism: Homo sapiens.

- SEMA3B interacts with EGR1 (physical association; SEMA3B dna). chromatin immunoprecipitation assay, prostate cancer cell line, PMID 19032775